Metabolic pathways (part 17 of 19)
Source: KEGG, through Pathway Commons. Organism: Homo sapiens.
These relations were computed from reaction records, so a cited paper may support only one of the underlying steps.

Relations between its molecules:
FDFT1 controls production of squalene [PMID 1318747, 7864626, 10896663]; presqualene diphosphate [PMID 10896663]; 2-trans,6-trans-farnesyl diphosphate.
FECH controls production of HEME [PMID 8276824]; iron(2+), protoporphyrin.
FPGS controls production of dihydrofolic acid.
FTCD controls production of (6R)-5,10-methenyltetrahydrofolic acid, 5-Formimino-tetrahydro-folic acid, L-Tetrahydro-folic acid, L-glutamic acid, N-Formimino-L-glutamate, ammonia, formamide.
Each of FUT1, FUT2 controls production of GDP, alpha-Fuc-(1->2)-[alpha-Fuc-(1->2)-beta-Gal-(1->3)-alpha-GalNAc-(1->3)]-beta-Gal-(1->4)-beta-GlcNAc-(1->3)-beta-Gal-(1->4)-beta-Glc-(1<->1')-Cer, alpha-L-Fuc-(1->2)-beta-D-Gal-(1->3)-beta-D-GlcNAc-(1->3)-beta-D-Gal-(1->4)-beta-D-Glc-(1->1')-Cer, alpha-L-Fuc-(1->2)-beta-D-Gal-(1->4)-beta-D-GlcNAc-(1->3)-beta-D-Gal-(1->4)-beta-D-Glc-(1->1')-Cer.
FUT3 controls production of 1-alkyl-sn-glycero-3-phosphoethanolamine, GDP, alpha-D-Gal-(1->3)-[alpha-L-Fuc-(1->2)]-beta-D-Gal-(1->3)-[alpha-L-Fuc-(1->4)]-beta-D-GlcNAc-(1->3)-beta-D-Gal-(1->4)-beta-D-Glc-(1->1')-Cer, alpha-L-Fuc-(1->2)-beta-D-Gal-(1->3)-[alpha-L-Fuc-(1->4)]-beta-D-GlcNAc-(1->3)-beta-D-Gal-(1->4)-beta-D-Glc-(1->1')-Cer; alpha-D-GalNAc-(1->3)-[alpha-L-Fuc-(1->2)]-beta-D-Gal-(1->3)-[alpha-L-Fuc-(1->4)]-beta-D-GlcNAc-(1->3)-beta-D-Gal-(1->4)-beta-D-Glc-(1->1')-Cer [PMID 1977660, 12424536, 12493760].
FUT4 controls production of 1-O-alkyl-2-O-arachidonoyl-sn-glycero-3-phosphocholine, GDP, alpha-L-Fuc-(1->2)-beta-D-Gal-(1->4)-[alpha-L-Fuc-(1->3)]-beta-D-GlcNAc-(1->3)-beta-D-Gal-(1->4)-beta-D-Glc-(1->1')-Cer.
FUT5 controls production of 1-O-alkyl-2-O-arachidonoyl-sn-glycero-3-phosphocholine, 1-alkyl-sn-glycero-3-phosphoethanolamine, GDP, alpha-D-Gal-(1->3)-[alpha-L-Fuc-(1->2)]-beta-D-Gal-(1->3)-[alpha-L-Fuc-(1->4)]-beta-D-GlcNAc-(1->3)-beta-D-Gal-(1->4)-beta-D-Glc-(1->1')-Cer, alpha-D-GalNAc-(1->3)-[alpha-L-Fuc-(1->2)]-beta-D-Gal-(1->3)-[alpha-L-Fuc-(1->4)]-beta-D-GlcNAc-(1->3)-beta-D-Gal-(1->4)-beta-D-Glc-(1->1')-Cer, alpha-L-Fuc-(1->2)-beta-D-Gal-(1->3)-[alpha-L-Fuc-(1->4)]-beta-D-GlcNAc-(1->3)-beta-D-Gal-(1->4)-beta-D-Glc-(1->1')-Cer, alpha-L-Fuc-(1->2)-beta-D-Gal-(1->4)-[alpha-L-Fuc-(1->3)]-beta-D-GlcNAc-(1->3)-beta-D-Gal-(1->4)-beta-D-Glc-(1->1')-Cer, alpha-Neu5Ac-(2->3)-beta-D-Gal (1->4)-[alpha-L-Fuc-(1->3)]-beta-D-GlcNAc-(1->3)-beta-D-Gal-(1->4)-beta-D-Glc-(1<->1')-Cer.
FUT7 controls production of GDP, alpha-Neu5Ac-(2->3)-beta-D-Gal (1->4)-[alpha-L-Fuc-(1->3)]-beta-D-GlcNAc-(1->3)-beta-D-Gal-(1->4)-beta-D-Glc-(1<->1')-Cer.
FUT8 controls production of G00015, GDP-L-fucose, N(4)-\{N-acetyl-beta-D-glucosaminyl-(1->2)-alpha-D-mannosyl-(1->3)-[N-acetyl-beta-D-glucosaminyl-(1->2)-alpha-D-mannosyl-(1->6)]-beta-D-mannosyl-(1->4)-N-acetyl-beta-D-glucosaminyl-(1->4)-[alpha-L-fucosyl-(1->6)]-N-acetyl-beta-D-glucosaminyl\}-L-asparagine, N(4)-\{beta-D-GlcNAc-(1->2)-alpha-D-Man-(1->3)-[beta-D-GlcNAc-(1->2)-alpha-D-Man-(1->6)]-beta-D-Man-(1->4)-beta-D-GlcNAcl-(1->4)-beta-D-GlcNAc\}-Asn residue.
FUT9 controls production of 1-O-alkyl-2-O-arachidonoyl-sn-glycero-3-phosphocholine, GDP; alpha-L-Fuc-(1->2)-beta-D-Gal-(1->4)-[alpha-L-Fuc-(1->3)]-beta-D-GlcNAc-(1->3)-beta-D-Gal-(1->4)-beta-D-Glc-(1->1')-Cer, alpha-Neu5Ac-(2->3)-beta-D-Gal (1->4)-[alpha-L-Fuc-(1->3)]-beta-D-GlcNAc-(1->3)-beta-D-Gal-(1->4)-beta-D-Glc-(1<->1')-Cer [PMID 10386598].
Each of G6PC1, G6PC2 controls production of adenosine 5'-monophosphate, alpha-D-glucose 6-phosphate; alpha-D-glucose [PMID 7573034, 8211187, 11879177, 12093795, 12965222, 14718531 and 3 more].
G6PD controls production of 6-O-phosphono-D-glucono-1,5-lactone [PMID 5666113, 10745013, 24066844]; beta-D-glucose 6-phosphate.
GAD1 controls production of 3-sulfino-L-alanine, L-glutamic acid, beta-alanine, hypotaurine; gamma-aminobutyric acid [PMID 9634146, 11875278, 12376704, 15368530, 15571623].
GAD2 controls production of 3-sulfino-L-alanine, L-glutamic acid, beta-alanine, gamma-aminobutyric acid, hypotaurine.
GAL3ST1 controls production of 3'-phospho-5'-adenylyl sulfate, Cerebroside, adenosine 3',5'-bismonophosphate, galactosylceramide sulfate.
GALC controls production of Ceramide, Cerebroside, D-Galactose, UDP, UDP-D-galactose.
GALNS controls production of beta-D-Galp-(1->4)-beta-D-GlcpNAc6S-(1->3)-beta-D-Galp-(1->4)-beta-D-GlcpNAc6S-(1->3)-D-Galp, sulfuric acid.
GALNT4 controls production of 1,10-phenanthroline, Protein serine, UDP, UDP-N-acetylgalactosamine.
GALT controls production of UDP-D-galactose, UDP-D-glucose, UDPglucose, alpha-D-glucose 1-phosphate, galactose-1-phosphate.
GAMT controls production of S-Adenosyl-L-methionine; S-adenosyl-L-homocysteine, creatine, guanidinoacetic acid [PMID 2001229].
GANAB controls production of 13,14-dihydro-15-oxo-prostaglandin E2, Glucose, N-\{alpha-Glc-(1->3)-alpha-Glc-(1->3)-alpha-Man-(1->2)-alpha-Man-(1->2)-alpha-Man-(1->3)-[alpha-Man-(1->2)-alpha-Man-(1->3)-[alpha-Man-(1->2)-alpha-Man-(1->6)]-alpha-Man-(1->6)]-beta-Man-(1->4)-beta-GlcNAc-(1->4)-beta-GlcNAc\}-L-Asn residue; N-\{alpha-Glc-(1->3)-alpha-Man-(1->2)-alpha-Man-(1->2)-alpha-Man-(1->3)-[alpha-Man-(1->2)-alpha-Man-(1->3)-[alpha-Man-(1->2)-alpha-Man-(1->6)]-alpha-Man-(1->6)]-beta-Man-(1->4)-beta-GlcNAc-(1->4)-beta-GlcNAc\}-L-Asn residue [PMID 10929008].
GANC controls production of Glucose, Maltose, alpha-D-glucose, amylose, beta-D-fructofuranose, sucrose.
GAPDH controls production of 3-phospho-D-glyceroyl dihydrogen phosphate, D-glyceraldehyde 3-phosphate.
GART controls production of 10-formyltetrahydrofolic acid, 5'-Phospho-ribosyl-N-formyl-glycinamidine, 5-amino-1-(5-phospho-beta-D-ribosyl)imidazole, 5-phospho-beta-D-ribosylamine, L-Tetrahydro-folic acid, N(1)-(5-phospho-D-ribosyl)glycinamide, N(2)-formyl-N(1)-(5-phospho-D-ribosyl)glycinamide, glycine.
GATM controls production of glycine [PMID 8547310]; 4-guanidinobutanoic acid, L-arginine, L-ornithine, gamma-aminobutyric acid, urea; guanidinoacetic acid [PMID 8547310, 9148748, 9218780, 11555793].
GBA1 controls production of Ceramide, D-glucosyl-N-acylsphingosine, Glucose.
GCH1 controls production of 2,5-diamino-6-ribosylamino-4(3H)pyrimidinone 5'-triphosphate, 7,8-dihydroneopterin 3'-triphosphate, formamidopyrimidine nucleoside triphosphate, formic acid.
GCLM controls production of L-cysteine, L-gamma-glutamyl-L-cysteine, L-glutamic acid.
GCNT1 controls production of 1,10-phenanthroline, UDP, UDP-N-acetyl-alpha-D-glucosamine.
GCNT2 controls production of UDP, beta-D-Gal-(1->4)-beta-D-GlcNAc-(1->3)-[beta-D-GlcNAc-(1->6)]-beta-D-Gal-(1->4)-beta-D-GlcNAc-(1->3)-beta-D-Gal-(1->4)-beta-D-Glc-(1<->1')-Cer.
GFPT1 controls production of D-Fructose 6-phosphate, D-Glucosamine 6-phosphate, L-glutamic acid, L-glutamine.
GGPS1 controls production of 2-trans,6-trans,10-trans-geranylgeranyl diphosphate, 2-trans,6-trans-farnesyl diphosphate, isopentenyl diphosphate.
GGT5 controls production of 5-L-glutamyl amino acid, L-cysteinylglycine, L-glutamic acid, alpha-amino acid, glutathione, leukotriene C4; leukotriene D4 [PMID 6120203, 6122208, 18357468, 18357469, 21447318].
GK2 controls production of glycerol, sn-glycerol 3-phosphate.
GLB1 controls production of D-Galactose, UDP, UDP-D-galactose, alpha-D-glucose, alpha-N-acetylneuraminosyl-(2->3)-[beta-D-galactosyl-(1->3)-N-acetyl-beta-D-galactosaminyl-(1->4)]-beta-D-galactosyl-(1->4)-beta-D-glucosyl-(1<->1')-N-acylsphingosine, beta-D-GalNAc-(1->4)-[alpha-Neu5Ac-(2->3)]-beta-D-Gal-(1->4)-beta-D-Glc-(1<->1')-Cer, beta-D-galactosyl-(1->4)-beta-D-glucosyl-(1<->1)-N-acylsphingosine; D-glucosyl-N-acylsphingosine [PMID 39554, 1755850, 1794986, 1953646, 2111707, 3143362 and 6 more]; beta-D-GlcpNAc6S-(1->3)-beta-D-Galp-(1->4)-beta-D-GlcpNAc6S-(1->3)-D-Galp [PMID 1907800, 1928092, 5822067].
GLS controls production of L-glutamic acid, L-glutamine; ammonia [PMID 10719215].
GLUD2 controls production of 2-oxoglutaric acid, L-glutamic acid, L-glutamine, ammonia.
GLUL controls production of L-glutamine.
GMDS controls production of GDP-alpha-D-mannose; GDP-4-dehydro-6-deoxy-alpha-D-mannose [PMID 9525924, 9603974, 23922970].
GMPPB controls production of D-Mannose 1-phosphate, GDP-alpha-D-mannose.
GMPS controls production of 5'-xanthylic acid, L-glutamic acid, L-glutamine, ammonia, guanosine 5'-monophosphate; adenosine 5'-monophosphate [PMID 4073493].
GNE controls production of ManNAc, N-Acetyl-D-mannosamine 6-phosphate, UDP.
GNPDA2 controls production of D-Fructose 6-phosphate, D-Glucosamine 6-phosphate, L-glutamic acid, L-glutamine, ammonia.
GNS controls production of alpha-D-GlcNAc-(1->4)-D-GlcA, sulfuric acid; beta-D-GlcpNAc-(1->3)-beta-D-Galp-(1->4)-beta-D-GlcpNAc6S-(1->3)-D-Galp [PMID 1463457, 3196333, 20232353].
GOT1 controls production of 4-hydroxyphenylpyruvic acid, L-glutamic acid.
GOT2 controls production of 2-oxoglutaric acid, 4-hydroxyphenylpyruvic acid, C05946, D-4-hydroxy-2-oxoglutarate(2-), D-aspartic acid, L-erythro-4-Hydroxy-glutamic acid, L-glutamic acid, glutamic acid, oxaloacetic acid; 3-mercaptopyruvic acid [PMID 754189, 9537447, 20191298, 21527544]; L-cysteine [PMID 754189, 15189131].
GPAT3 controls production of 1-acyl-sn-glycerol 3-phosphate, acyl-CoA, coenzyme A, sn-glycerol 3-phosphate.
GPI controls production of alpha-D-glucose 6-phosphate, beta-D-glucose 6-phosphate.
GRHPR controls production of 3-hydroxypyruvic acid, Glycerate, glycolic acid, glyoxylic acid.
GSS controls production of L-gamma-glutamyl-L-cysteine, glycine; glutathione [PMID 18487201].
GSTZ1 controls production of 4-fumarylacetoacetic acid.
GUK1 controls production of ADP, GDP, guanosine 5'-monophosphate.
GUSB controls production of D-Glucuronic acid, Glucuronide, alcohol, alpha-D-GlcNAc6S-(1->4)-D-GlcA.
H6PD controls production of 6-O-phosphono-D-glucono-1,5-lactone, 6-phospho-D-gluconic acid, beta-D-glucose 6-phosphate.
HAL controls production of L-histidine, Urocanate, alpha-amino acid, ammonia.
HAO2 controls production of hydrogen peroxide [PMID 10777549]; glycolic acid, glyoxylic acid.
HEXA controls production of N-Acetyl-D-galactosamine, alpha-N-acetylneuraminyl-(2->3)-beta-D-galactosyl-(1->4)-beta-D-glucosyl-(1<->1')-ceramide, beta-D-GalNAc-(1->4)-[alpha-Neu5Ac-(2->3)]-beta-D-Gal-(1->4)-beta-D-Glc-(1<->1')-Cer; beta-D-Galp-(1->4)-beta-D-GlcpNAc6S-(1->3)-D-Galp [PMID 2971395].
HGD controls production of 4-maleylacetoacetic acid.
HGSNAT controls production of coenzyme A, leukotriene A4.
HIBADH controls production of (S)-3-Hydroxy-2-methyl-propanoic acid, (S)-methylmalonaldehydic acid.
HIBCH controls production of (S)-3-Hydroxy-2-methyl-propanoic acid, 3-hydroxypropanoyl-CoA, 3-hydroxypropionic acid, coenzyme A.
Each of HK1, HK2, HK3, HKDC1 controls production of D-Mannose 6-phosphate, Mannose, adenosine 5'-monophosphate, alpha-D-glucose, alpha-D-glucose 6-phosphate, beta-D-fructofuranose 6-phosphate.
HLCS controls production of Apo-[carboxylase], adenosine 5'-monophosphate, biotin; biotinyl-5'-AMP [PMID 7842009, 12459313].
HMBS controls production of ammonia, porphobilinogen, preuroporphyrinogen.
HPD controls production of (2-hydroxyphenyl)acetic acid, homogentisic acid.
HPRT1 controls production of 5'-xanthylic acid, 5-O-phosphono-alpha-D-ribofuranosyl diphosphate, D-Ribose 5-phosphate, IMP, Xanthine, guanine, guanosine 5'-monophosphate, hypoxanthine.
Each of HPSE, HPSE2 controls production of leucyl group.
HSD11B2 controls production of cortisone [PMID 1885595, 2889032, 7859916, 11673786, 15466942, 17515840 and 2 more].
HSD17B10 controls production of (3S)-3-Hydroxyadipyl-CoA, (S)-3-Hydroxy-2-methyl-butanoyl-CoA, (S)-3-Hydroxy-2-methyl-propanoic acid, (S)-3-hydroxybutanoyl-CoA, (S)-methylmalonaldehydic acid, 3-oxoadipyl-CoA, acetoacetyl-CoA; 2-methylacetoacetyl-CoA [PMID 12696021, 15342248].
HSD17B3 controls production of androst-4-ene-3,17-dione; testosterone [PMID 2197970, 8075637, 8547185, 9536209, 12429500, 17071532 and 2 more].
HSD17B4 controls production of 3alpha,7alpha,12alpha-trihydroxy-24-oxo-5beta-cholestan-26-oyl-CoA, 3alpha,7alpha,24-trihydroxy-5beta-cholestan-26-oyl-CoA, 3alpha,7alpha-dihydroxy-24-oxo-5beta-cholestan-26-oyl-CoA [PMID 8902629, 16766224]; 3alpha,7alpha,12alpha,24-tetrahydroxy-5beta-cholestan-26-oyl-CoA, 3alpha,7alpha-dihydroxy-5beta-cholest-24-enoyl-CoA.
HSD17B6 controls production of 16alpha-hydroxyestrone, 17beta-estradiol, androst-4-ene-3,17-dione, estriol, estrone, testosterone.
HSD17B7 controls production of 3-dehydro-4-methylzymosterol, 4alpha-Methylzymosterol.
HSD3B1 controls production of androst-4-ene-3,17-dione [PMID 2243100, 2770297, 9536209, 16054388]; pregnenolone; progesterone [PMID 1944309, 2243100, 2770297, 12832414, 16023337, 16054388].
HSD3B7 controls production of 7alpha-hydroxycholesterol; 7alpha-hydroxycholest-4-en-3-one [PMID 11067870, 12679481].
HYAL1 controls production of 4-aminobutanal, GalNAc, N-Acetylgalactosamine 4-sulfate.
HYI controls production of 2-hydroxy-3-oxopropanoic acid.
IDH1 controls production of 2-oxoglutaric acid, isocitric acid, oxalosuccinic acid.
Each of IDH2, IDH3A, IDH3B, IDH3G controls production of 2-oxoglutaric acid, isocitric acid.
IDI1 controls production of prenyl diphosphate [PMID 8806705]; isopentenyl diphosphate.
IDS controls production of leucocyanidin, leukotriene E4, sulfuric acid.
IDUA controls production of L-idopyranuronic acid, beta-D-GalpNAc4S-(1->4)-beta-D-GlcpA-(1->3)-beta-D-GalpNAc4S.
IL4I1 controls production of (S)-3-methyl-2-oxovaleric acid, 2-oxoglutaric acid, 3-(indol-3-yl)pyruvic acid, 4-hydroxyphenylpyruvic acid, L-glutamic acid, L-isoleucine, L-tryptophan, keto-phenylpyruvic acid; ammonia, hydrogen peroxide [PMID 17356132].
IMPA2 controls production of myo-inositol [PMID 1377913, 2906139, 9322233, 17068342]; 1D-myo-inositol 3-phosphate, 1D-myo-inositol 4-phosphate.
Each of IMPDH1, IMPDH2 controls production of 5'-xanthylic acid, IMP.
INPP1 controls production of 1D-myo-inositol 1,3,4-trisphosphate, 1D-myo-inositol 1,4-bisphosphate; 1D-myo-inositol 4-phosphate [PMID 8390685]; 1D-myo-inositol 3,4-bisphosphate [PMID 2906139, 8390685].
INPP4B controls production of 1-phosphatidyl-1D-myo-inositol 3,4-bisphosphate, 1D-myo-inositol 3,4-bisphosphate; 1-phosphatidyl-1D-myo-inositol 3-phosphate [PMID 9295334]; 1D-myo-inositol 3-phosphate [PMID 7608176, 9295334].
INPP5B controls production of 1-phosphatidyl-1D-myo-inositol 4-phosphate [PMID 1718960]; 1-phosphatidyl-1D-myo-inositol 4,5-bisphosphate.
INPP5J controls production of 1D-myo-inositol 1,3,4-trisphosphate, 1D-myo-inositol 1,4,5-trisphosphate, IP4; 1D-myo-inositol 1,4-bisphosphate [PMID 1718960, 7721860, 7761412, 8006039, 9430698, 10593988 and 1 more].
IPPK controls production of myo-inositol 1,3,4,5,6-pentakisphosphate, myo-inositol hexakisphosphate.
ISYNA1 controls production of 1D-myo-inositol 3-phosphate [PMID 15024000]; D-glucopyranose 6-phosphate.
ITPK1 controls production of 1D-myo-inositol 1,3,4-trisphosphate, myo-inositol 1,3,4,6-tetrakisphosphate.
ITPKB controls production of 1D-myo-inositol 1,4,5-trisphosphate, IP4.
IVD controls production of 3-methylbut-2-enoyl-CoA.
Each of JMJD7-PLA2G4B, LPCAT4, PLA2G10, PLA2G12A, PLA2G12B, PLA2G1B, PLA2G2A, PLA2G2C, PLA2G2D, PLA2G2E, PLA2G2F, PLA2G3, PLA2G6, PLB1 controls production of 1-(alk-1-enyl)-2-acyl-sn-glycero-3-phosphoethanolamine, 1-(alk-1-enyl)-sn-glycero-3-phosphoethanolamine, 1-alkyl-sn-glycero-3-phosphocholine, 2-Lysolecithin, 2-acyl-1-alkyl-sn-glycero-3-phosphocholine, 2-acyl-sn-glycero-3-phosphocholine(1+), Lecithin, acyl-CoA, alpha-linolenic acid, arachidonic acid, coenzyme A, monocarboxylic acid anion.
KDSR controls production of 3-dehydrosphinganine, sphinganine.
KHK controls production of D-Fructose, D-Fructose 1-phosphate.
KMO controls production of L-kynurenine; 3-hydroxy-L-kynurenine [PMID 9237672, 10672018].
KYAT1 controls production of 2-oxoglutaric acid, L-glutamic acid; L-kynurenine [PMID 10756023]; 4-(2-aminophenyl)-2,4-dioxobutanoic acid [PMID 7883047, 8294935, 13069505, 15364907, 16376499, 19338303].
KYNU controls production of 3-hydroxyanthranilic acid, L-alanine [PMID 9180257]; 3-hydroxy-L-kynurenine.
LCT controls production of Ceramide, Cerebroside, D-Galactose, D-glucosyl-N-acylsphingosine, Glucose; alpha-D-glucose [PMID 3897250, 7487100, 8951031, 12692040, 14616060, 19955176].
LDHAL6A controls production of (S)-lactic acid, (S)-malic acid, ferricytochrome c, ferrocytochrome c, oxaloacetic acid, pyruvic acid.
LIPT1 controls production of Protein N6-(lipoyl)lysine, adenosine 5'-monophosphate, apoprotein, lipoyl-AMP.
LIPT2 controls production of Lipoyl-[acp], Protein N6-(lipoyl)lysine, apoprotein, holo-[acyl-carrier protein].
LPCAT2 controls production of 1-alkyl-sn-glycero-3-phosphocholine, 2-acyl-1-alkyl-sn-glycero-3-phosphocholine, PAF, acetyl-CoA, acyl-CoA, coenzyme A.
LSS controls production of (S)-2,3-epoxysqualene; lanosterol [PMID 5918048, 8593458, 14766201, 17925399, 17925400, 18830876 and 1 more].
MAN1B1 controls production of 13,14-dihydro-15-oxo-prostaglandin E2, Mannose, N-\{alpha-Man-(1->3)-[alpha-Man-(1->3)-[alpha-Man-(1->6)]-alpha-Man-(1->6)]-beta-Man-(1->4)-beta-GlcNAc-(1->4)-beta-GlcNac\}-L-Asn residue; N(4)-\{alpha-D-Manp-(1->2)-alpha-D-Manp-(1->2)-alpha-D-Manp-(1->3)-[alpha-D-Manp-(1->3)-[alpha-D-Manp-(1->2)-alpha-D-Manp-(1->6)]-alpha-D-Manp-(1->6)]-beta-D-Manp-(1->4)-beta-D-GlcpNAc-(1->4)-beta-D-GlcpNAc\}-Asn residue [PMID 10409699, 15713668, 18003979, 25092655].
MAN2A2 controls production of Mannose, N(4)-\{beta-D-GlcNAc-(1->2)-alpha-D-Man-(1->3)-[alpha-D-Man-(1->3)-[alpha-D-Man-(1->6)]-alpha-D-Man-(1->6)]-beta-D-Man-(1->4)-beta-D-GlcNAc-(1->4)-beta-D-GlcNAc\}-Asn residue; N(4)-\{beta-D-GlcNAc-(1->2)-alpha-D-Man-(1->3)-[alpha-D-Man-(1->6)]-beta-D-Man-(1->4)-beta-D-GlcNAc-(1->4)-beta-D-GlcNAc\}-Asn residue [PMID 8524845, 16754854, 17466984].
MAOA controls production of ammonia [PMID 4398930, 6408492, 8211186, 8515683]; hydrogen peroxide [PMID 2764901, 3996536, 4156831, 4398930, 6408492, 8211186 and 12 more]; N-acetylputrescine, methylamine; 3,4-dihydroxymandelaldehyde [PMID 8211186, 8920635, 9653080, 15035803]; 3-methoxy-4-hydroxyphenylglycolaldehyde [PMID 3996536, 8920635, 9653080, 15035803]; 3,4-dihydroxyphenylacetaldehyde [PMID 8920635, 9653080, 11812236, 15035803]; (4-hydroxy-3-methoxyphenyl)acetaldehyde [PMID 10867119]; 4-acetamidobutanal [PMID 4156831].
MAOB controls production of ammonia [PMID 4016087, 6788990]; hydrogen peroxide [PMID 3996536, 4016087, 4156831, 6788990, 8255365, 8920635 and 9 more]; N-acetylputrescine, methylamine; 3,4-dihydroxymandelaldehyde [PMID 8920635, 9653080, 15035803]; 3-methoxy-4-hydroxyphenylglycolaldehyde [PMID 3996536, 8920635, 9653080, 15035803]; 3,4-dihydroxyphenylacetaldehyde [PMID 8920635, 9653080, 15035803, 16402116]; (4-hydroxy-3-methoxyphenyl)acetaldehyde [PMID 10867119]; 4-acetamidobutanal [PMID 4156831].
MAT2B controls production of L-methionine, S-Adenosyl-L-methionine.
MCCC2 controls production of trans-3-methylglutaconyl-CoA [PMID 7356336, 11170888, 11181649, 11406611, 16023992].
MCEE controls production of (R)-methylmalonyl-CoA [PMID 11481338, 13934211].
MDH1 controls production of (S)-malic acid, oxaloacetic acid.
ME1 controls production of (S)-malic acid, pyruvic acid.
Each of ME2, ME3 controls production of (S)-malic acid, oxaloacetic acid, pyruvic acid.
MECR controls production of 3-methylbut-2-enoyl-CoA, FAD, hexanoyl-CoA, lauroyl-CoA, myristoyl-CoA, octanoyl-CoA, trans-dec-2-enoyl-CoA, trans-dodec-2-enoyl-CoA, trans-hex-2-enoyl-CoA, trans-oct-2-enoyl-CoA, trans-tetradec-2-enoyl-CoA; decanoyl-CoA [PMID 12654921, 18479707].
MGAM controls production of alpha-D-glucose [PMID 3897250, 12547908].
MGAT1 controls production of N-\{alpha-Man-(1->3)-[alpha-Man-(1->3)-[alpha-Man-(1->6)]-alpha-Man-(1->6)]-beta-Man-(1->4)-beta-GlcNAc-(1->4)-beta-GlcNac\}-L-Asn residue, UDP-N-acetyl-alpha-D-glucosamine; UDP [PMID 15367599, 15831954, 20129637]; N(4)-\{beta-D-GlcNAc-(1->2)-alpha-D-Man-(1->3)-[alpha-D-Man-(1->3)-[alpha-D-Man-(1->6)]-alpha-D-Man-(1->6)]-beta-D-Man-(1->4)-beta-D-GlcNAc-(1->4)-beta-D-GlcNAc\}-Asn residue [PMID 1702225, 1827260].
MGAT2 controls production of G00015, N(4)-\{beta-D-GlcNAc-(1->2)-alpha-D-Man-(1->3)-[alpha-D-Man-(1->6)]-beta-D-Man-(1->4)-beta-D-GlcNAc-(1->4)-beta-D-GlcNAc\}-Asn residue, N(4)-\{beta-D-GlcNAc-(1->2)-alpha-D-Man-(1->3)-[beta-D-GlcNAc-(1->2)-alpha-D-Man-(1->6)]-beta-D-Man-(1->4)-beta-D-GlcNAcl-(1->4)-beta-D-GlcNAc\}-Asn residue, UDP, UDP-N-acetyl-alpha-D-glucosamine.
MGAT3 controls production of 7-N,N-Dimethylamino-1,2,3,4,5-pentathiocyclooctane, G00015, N(4)-\{beta-D-GlcNAc-(1->2)-alpha-D-Man-(1->3)-[beta-D-GlcNAc-(1->2)-alpha-D-Man-(1->6)]-beta-D-Man-(1->4)-beta-D-GlcNAcl-(1->4)-beta-D-GlcNAc\}-Asn residue, UDP, UDP-N-acetyl-alpha-D-glucosamine.
MGAT4B controls production of G00015, N(4)-\{beta-D-GlcNAc-(1->2)-[beta-D-GlcNAc-(1->4)]-alpha-D-Man-(1->3)-[beta-D-GlcNAc-(1->2)-alpha-D-Man-(1->6)]-beta-D-Man-(1->4)-beta-D-GlcNAc-(1->4)-beta-D-GlcNAc\}-L-Asn residue, N(4)-\{beta-D-GlcNAc-(1->2)-alpha-D-Man-(1->3)-[beta-D-GlcNAc-(1->2)-alpha-D-Man-(1->6)]-beta-D-Man-(1->4)-beta-D-GlcNAcl-(1->4)-beta-D-GlcNAc\}-Asn residue, UDP, UDP-N-acetyl-alpha-D-glucosamine.
MGAT4C controls production of N(4)-\{beta-D-GlcNAc-(1->2)-[beta-D-GlcNAc-(1->4)]-alpha-D-Man-(1->3)-[beta-D-GlcNAc-(1->2)-[beta-D-GlcNAc-(1->4)]-[beta-D-GlcNAc-(1->6)]-alpha-D-Man-(1->6)]-beta-D-Man-(1->4)-beta-D-GlcNAc-(1->4)-beta-D-GlcNAc\}-L-Asn residue, N(4)-\{beta-D-GlcNAc-(1->2)-[beta-D-GlcNAc-(1->4)]-alpha-D-Man-(1->3)-[beta-D-GlcNAc-(1->2)-[beta-D-GlcNAc-(1->6)]-alpha-D-Man-(1->6)]-beta-D-Man-(1->4)-beta-D-GlcNAc-(1->4)-beta-D-GlcNAc\}-L-Asn residue, UDP, UDP-N-acetyl-alpha-D-glucosamine.
MGAT5 controls production of N(4)-\{beta-D-GlcNAc-(1->2)-[beta-D-GlcNAc-(1->4)]-alpha-D-Man-(1->3)-[beta-D-GlcNAc-(1->2)-[beta-D-GlcNAc-(1->6)]-alpha-D-Man-(1->6)]-beta-D-Man-(1->4)-beta-D-GlcNAc-(1->4)-beta-D-GlcNAc\}-L-Asn residue, N(4)-\{beta-D-GlcNAc-(1->2)-[beta-D-GlcNAc-(1->4)]-alpha-D-Man-(1->3)-[beta-D-GlcNAc-(1->2)-alpha-D-Man-(1->6)]-beta-D-Man-(1->4)-beta-D-GlcNAc-(1->4)-beta-D-GlcNAc\}-L-Asn residue, UDP, UDP-N-acetyl-alpha-D-glucosamine.
MGLL controls production of glycerol [PMID 1249056, 3955067, 7295321, 9495531, 11470505, 15272052 and 5 more]; fatty acid [PMID 15272052, 18452279, 19957260, 19962385]; 1-monoglyceride.
MMAB controls production of Triphosphate, adenosylcob(III)yrinic acid a,c-diamide, cob(I)yrinic acid a,c diamide.
MMUT controls production of succinyl-CoA.
MOCS1 controls production of precursor Z hydrate.
MOCS2 controls production of molybdopterin.
MOGAT3 controls production of 1,2-diacyl-sn-glycerol [PMID 12618427, 12824082, 14970677, 25838202]; fatty acid, triglyceride.
MOGS controls production of (2,3,3-trimethyl-5-oxocyclopent-3-enyl)acetyl-CoA, Glucose; N-\{alpha-Glc-(1->3)-alpha-Glc-(1->3)-alpha-Man-(1->2)-alpha-Man-(1->2)-alpha-Man-(1->3)-[alpha-Man-(1->2)-alpha-Man-(1->3)-[alpha-Man-(1->2)-alpha-Man-(1->6)]-alpha-Man-(1->6)]-beta-Man-(1->4)-beta-GlcNAc-(1->4)-beta-GlcNAc\}-L-Asn residue [PMID 10788335, 12145188].
MPI controls production of D-Mannose 6-phosphate, beta-D-fructofuranose 6-phosphate.
MRI1 controls production of S-methyl-5-thio-D-ribulose 1-phosphate, S-methyl-5-thio-alpha-D-ribose 1-phosphate.
Each of MTHFD1, MTHFD1L controls production of 10-formyltetrahydrofolic acid, L-Tetrahydro-folic acid, formic acid.
MTHFD2L controls production of (6R)-5,10-methenyltetrahydrofolic acid, (6R)-5,10-methylenetetrahydrofolic acid.
MTHFR controls production of 5-methyltetrahydrofolic acid [PMID 7647779, 9719624]; (6R)-5,10-methylenetetrahydrofolic acid, oxidized ferredoxin, reduced ferredoxin.
MTHFS controls production of (6R)-5,10-methenyltetrahydrofolic acid, 5-formyltetrahydrofolic acid.
MTM1 controls production of 1-phosphatidyl-1D-myo-inositol, 1-phosphatidyl-1D-myo-inositol 3-phosphate.
MTR controls production of 5-methyltetrahydrofolic acid, L-Tetrahydro-folic acid, L-homocysteine; L-methionine [PMID 8968736, 9013615].
MVD controls production of (R)-5-diphosphomevalonic acid, isopentenyl diphosphate.
Each of NADK, NNT controls production of ADP, ATP, NAD, NADH, NADP, NADPH.
NADSYN1 controls production of L-glutamic acid, L-glutamine, adenosine 5'-monophosphate, ammonia, deamido-NAD(+).
NAGLU controls production of Acetylglucosamine, beta-D-GlcA2S-(1->4)-alpha-D-GlcNAc6S-(1->4)-D-GlcA.
NAGS controls production of L-glutamic acid, N-Acetyl-L-glutamate, acetyl-CoA, coenzyme A.
NANP controls production of Neu5Ac.
NAPRT controls production of nicotinic acid D-ribonucleotide [PMID 4349867, 13563527, 17604275]; 5-O-phosphono-alpha-D-ribofuranosyl diphosphate, nicotinic acid.
NAT1 controls production of 1,7-dimethylxanthine, 5-acetamido-6-formamido-3-methyluracil.
NAT2 controls production of 1,7-dimethylxanthine; 5-acetamido-6-formamido-3-methyluracil [PMID 19215233].
Each of NME1, NME2 controls production of adenosine 5'-monophosphate, dADP, dATP, nucleoside 5'-diphosphate, phosphoenolpyruvic acid, pyruvic acid; nucleoside 5'-triphoshate [PMID 9924799].
Each of NME1-NME2, NME3, NME4, NME6, NME7, PKLR, PKM controls production of adenosine 5'-monophosphate, dADP, dATP, nucleoside 5'-diphosphate, nucleoside 5'-triphoshate, phosphoenolpyruvic acid, pyruvic acid.
NME5 controls production of ADP, ATP, GDP, GTP, adenosine 5'-monophosphate, dADP, dATP, dGDP, dGTP, dTDP, dTTP, nucleoside 5'-diphosphate, nucleoside 5'-triphoshate, phosphoenolpyruvic acid, pyruvic acid.
NMNAT3 controls production of nicotinic acid D-ribonucleotide; deamido-NAD(+) [PMID 12574164, 14516279, 16118205, 17402747].
NNMT controls production of S-Adenosyl-L-methionine, nicotinamide; S-adenosyl-L-homocysteine [PMID 8182091]; 1-methylnicotinamide [PMID 1711890, 8182091, 8575745, 17641676, 24717514].
NOS3 controls production of L-arginine, ammonia; L-citrulline [PMID 7545544, 7558036, 10376602, 10376603, 10908731, 11029009 and 15 more]; nitric oxide [PMID 7515611, 7526779, 7545544, 7558036, 8782602, 9173876 and 42 more].
NSDHL controls production of 3-dehydro-4-methylzymosterol, 4a-Carboxy-4b-methyl-5a-cholesta-8,24-dien-3b-ol.
NT5C controls production of 2'-deoxyadenosine, 2'-deoxyadenosine 5'-monophosphate, 2'-deoxyguanosine 5'-monophosphate, 5'-xanthylic acid, IMP, adenosine, guanosine 5'-monophosphate, xanthosine; adenosine 5'-monophosphate [PMID 692402, 6778226]; guanosine, inosine [PMID 2157703, 2848805, 10681516, 10766785, 11083867, 12947102 and 1 more]; 2'-deoxyguanosine [PMID 2157703, 2848805, 10681516, 10766785, 10899995, 11083867 and 2 more].
NT5C1A controls production of 2'-deoxyguanosine 5'-monophosphate; 2'-deoxyguanosine [PMID 2344353, 10364222, 11133996, 12947102].
NT5C2 controls production of 2'-deoxyguanosine 5'-monophosphate; 2'-deoxyguanosine [PMID 2157703, 2848805, 10681516, 10766785, 10899995, 11083867 and 2 more].
NTPCR controls production of thiamine(1+) diphosphate, thiamine(1+) monophosphate.
OAT controls production of 2-oxoglutaric acid, L-glutamic acid, L-ornithine; L-glutamic 5-semialdehyde [PMID 9514741].
ODC1 controls production of L-ornithine, putrescine.
OLAH controls production of hexadecanoic acid, holo-[acyl-carrier protein] [PMID 9159116].
OTC controls production of L-ornithine, carbamoyl phosphate; L-citrulline [PMID 6372096, 12538786].
OXSM controls production of 3-Oxodecanoyl-[acp], 3-Oxododecanoyl-[acp], 3-Oxohexanoyl-[acp], 3-Oxooctanoyl-[acp], 3-Oxotetradecanoyl-[acp], 3-oxopalmitoyl-[acyl-carrier protein], acetoacetyl-[acp], holo-[acyl-carrier protein].
Each of P4HA1, P4HA2, P4HA3 controls production of 2-oxoglutaric acid, Hydroxyproline, L-proline, succinic acid.
PAFAH2 controls production of PAF, acetyl-CoA, coenzyme A; acetic acid [PMID 9494101, 21882811, 25707358]; 1-alkyl-sn-glycero-3-phosphocholine [PMID 7669037, 8028668, 8955149].
PAH controls production of L-tyrosine [PMID 9450897, 10727395]; (6R)-L-erythro-6,7-dihydrobiopterin.
PAICS controls production of 5-amino-1-(5-phospho-D-ribosyl)imidazole-4-carboxylic acid, 5-amino-1-(5-phospho-beta-D-ribosyl)imidazole, L-aspartic acid, SAICAR.
Each of PANK1, PANK2, PANK3, PANK4 controls production of (R)-4'-phosphopantothenic acid, (R)-pantothenic acid.
PAPSS2 controls production of 3'-phospho-5'-adenylyl sulfate, 5'-adenylyl sulfate, adenosine 5'-monophosphate, sulfuric acid.
PC controls production of oxaloacetic acid, pyruvic acid.
PCCA controls production of (S)-methylmalonyl-CoA [PMID 6765947, 13752080, 16023992].
PCK2 controls production of IDP, oxaloacetic acid, phosphoenolpyruvic acid.
PCYT1A controls production of CTP, PHOSPHOCHOLINE; CDP-choline [PMID 9593753].
PCYT2 controls production of (2-aminoethyl)phosphonic acid, CMP-2-aminoethylphosphonate, CTP.
PDHB controls production of 2-(1-hydroxyethyl)thiamine diphosphate, acetyl-CoA, coenzyme A, formic acid, oxidized ferredoxin, pyruvic acid, reduced ferredoxin.
PDXK controls production of Pyridoxal; pyridoxamine 5'-phosphate, pyridoxine 5'-phosphate [PMID 10987144, 15249053]; pyridoxal 5'-phosphate [PMID 18346762].
PDXP controls production of Pyridoxal.
PEMT controls production of S-Adenosyl-L-methionine, S-adenosyl-L-homocysteine, phosphatidyl-N-methylethanolamine, phosphatidylethanolamine.
PFAS controls production of 5'-Phospho-ribosyl-N-formyl-glycinamidine, L-glutamic acid, L-glutamine, N(2)-formyl-N(1)-(5-phospho-D-ribosyl)glycinamide.
PFKP controls production of beta-D-fructofuranose 1,6-bisphosphate.
PGD controls production of 6-phospho-D-gluconic acid, D-ribulose 5-phosphate.
PGLS controls production of 6-O-phosphono-D-glucono-1,5-lactone, 6-phospho-D-gluconic acid.
Each of PGM1, PGM2 controls production of alpha-D-glucose 1-phosphate, alpha-D-glucose 6-phosphate.
PGP controls production of glycolic acid.
PGS1 controls production of 1-(3-sn-phosphatidyl)-sn-glycerol 3-phosphate, CDP-diacylglycerol, CMP, sn-glycerol 3-phosphate.